Reaction: UDP + beta-D-Gal-(1->4)-alpha-D-GlcNAc-(1->2)-beta-D-Gal-(1->4)-[alpha-L-Fuc-(1->3)]-alpha-D-GlcNAc-(1->2)-[alpha-D,D-Hep-(1->3)]3-alpha-D-Glu-(1->3)-[alpha-D-Glu-(1->6)]3-alpha-D,D-Hep-(1->3)-beta-L-Fuc-(1->3)-alpha-D-GlcNAc-diphospho-ditrans,octacis-undecaprenol + H(+) = UDP-alpha-D-galactose + alpha-D-GlcNAc-(1->2)-beta-D-Gal-(1->4)-[alpha-L-Fuc-(1->3)]-alpha-D-GlcNAc-(1->2)-[alpha-D,D-Hep-(1->3)]3-alpha-D-Glu-(1->3)-[alpha-D-Glu-(1->6)]3-alpha-D,D-Hep-(1->3)-beta-L-Fuc-(1->3)-alpha-D-GlcNAc-diphospho-ditrans,octacis-undecaprenol
Mass and charge balanced.
Compounds:
- UDP (MNXM1102128; chebi:58223), C9H11N2O12P2, charge -3, SMILES O=C1C=CN([C@@H]2O[C@H](COP(=O)([O-])OP(=O)([O-])[O-])[C@@H](O)[C@H]2O)C(=O)N1
- beta-D-Gal-(1->4)-alpha-D-GlcNAc-(1->2)-beta-D-Gal-(1->4)-[alpha-L-Fuc-(1->3)]-alpha-D-GlcNAc-(1->2)-[alpha-D,D-Hep-(1->3)]3-alpha-D-Glu-(1->3)-[alpha-D-Glu-(1->6)]3-alpha-D,D-Hep-(1->3)-beta-L-Fuc-(1->3)-alpha-D-GlcNAc-diphospho-ditrans,octacis-undecaprenol (MNXM1560190; metacycM:CPD2DNV-36), C155H257N3O84P2, charge -2, SMILES CC(=O)N[C@H]1[C@@H](O[C@H]2[C@H](O[C@H]3[C@H](O[C@@H]4O[C@@H](C)[C@@H](O)[C@@H](O)[C@@H]4O)[C@@H](NC(C)=O)[C@@H](O[C@@H]4[C@@H](O[C@@H]5[C@H](O)[C@@H](O[C@@H]6[C@H](O)[C@@H](O[C@@H]7[C@@H](O)[C@@H](O[C@@H]8[C@@H](O)[C@@H](OC[C@H]9O[C@H](OC[C@H]%10O[C@H](O[C@H](CO)[C@H]%11O[C@H](O[C@H]%12[C@H](O)[C@@H](O[C@H]%13[C@H](O)[C@@H](CO)O[C@H](OP(=O)([O-])OP(=O)([O-])OC/C=C(/C)CC/C=C(/C)CC/C=C(/C)CC/C=C(/C)CC/C=C(/C)CC/C=C(/C)CC/C=C(/C)CC/C=C(/C)CC/C=C(\C)CC/C=C(\C)CCC=C(C)C)[C@@H]%13NC(C)=O)O[C@@H](C)[C@H]%12O)[C@@H](O)[C@@H](O)[C@@H]%11O)[C@H](O)[C@@H](O)[C@@H]%10O)[C@H](O)[C@@H](O)[C@@H]9O)O[C@H](CO)[C@H]8O)O[C@H](CO)[C@H]7O)O[C@H]([C@H](O)CO)[C@H]6O)O[C@H]([C@H](O)CO)[C@H]5O)O[C@H]([C@H](O)CO)[C@@H](O)[C@@H]4O)O[C@@H]3CO)O[C@H](CO)[C@H](O)[C@@H]2O)O[C@H](CO)[C@@H](O[C@@H]2O[C@H](CO)[C@H](O)[C@H](O)[C@H]2O)[C@@H]1O
- H(+) (MNXM1; mnx:PROTON), H, charge 1, SMILES [H+]
- UDP-alpha-D-galactose (MNXM1104754; chebi:66914), C15H22N2O17P2, charge -2, SMILES O=C1C=CN([C@@H]2O[C@H](COP(=O)([O-])OP(=O)([O-])O[C@H]3O[C@H](CO)[C@H](O)[C@H](O)[C@H]3O)[C@@H](O)[C@H]2O)C(=O)N1
- alpha-D-GlcNAc-(1->2)-beta-D-Gal-(1->4)-[alpha-L-Fuc-(1->3)]-alpha-D-GlcNAc-(1->2)-[alpha-D,D-Hep-(1->3)]3-alpha-D-Glu-(1->3)-[alpha-D-Glu-(1->6)]3-alpha-D,D-Hep-(1->3)-beta-L-Fuc-(1->3)-alpha-D-GlcNAc-diphospho-ditrans,octacis-undecaprenol (MNXM1560189; metacycM:CPD2DNV-35), C149H247N3O79P2, charge -2, SMILES CC(=O)N[C@H]1[C@@H](O[C@H]2[C@H](O[C@H]3[C@H](O[C@@H]4O[C@@H](C)[C@@H](O)[C@@H](O)[C@@H]4O)[C@@H](NC(C)=O)[C@@H](O[C@@H]4[C@@H](O[C@@H]5[C@H](O)[C@@H](O[C@@H]6[C@H](O)[C@@H](O[C@@H]7[C@@H](O)[C@@H](O[C@@H]8[C@@H](O)[C@@H](OC[C@H]9O[C@H](OC[C@H]%10O[C@H](O[C@H](CO)[C@H]%11O[C@H](O[C@H]%12[C@H](O)[C@@H](O[C@H]%13[C@H](O)[C@@H](CO)O[C@H](OP(=O)([O-])OP(=O)([O-])OC/C=C(/C)CC/C=C(/C)CC/C=C(/C)CC/C=C(/C)CC/C=C(/C)CC/C=C(/C)CC/C=C(/C)CC/C=C(/C)CC/C=C(\C)CC/C=C(\C)CCC=C(C)C)[C@@H]%13NC(C)=O)O[C@@H](C)[C@H]%12O)[C@@H](O)[C@@H](O)[C@@H]%11O)[C@H](O)[C@@H](O)[C@@H]%10O)[C@H](O)[C@@H](O)[C@@H]9O)O[C@H](CO)[C@H]8O)O[C@H](CO)[C@H]7O)O[C@H]([C@H](O)CO)[C@H]6O)O[C@H]([C@H](O)CO)[C@H]5O)O[C@H]([C@H](O)CO)[C@@H](O)[C@@H]4O)O[C@@H]3CO)O[C@H](CO)[C@H](O)[C@@H]2O)O[C@H](CO)[C@@H](O)[C@@H]1O

The same reaction in each source database:
- MetaCyc: UDP-alpha-D-galactose + alpha-D-GlcNAc-(1->2)-beta-D-Gal-(1->4)-[alpha-L-Fuc-(1->3)]-alpha-D-GlcNAc-(1->2)-[alpha-D,D-Hep-(1->3)]3-alpha-D-Glu-(1->3)-[alpha-D-Glu-(1->6)]3-alpha-D,D-Hep-(1->3)-beta-L-Fuc-(1->3)-alpha-D-GlcNAc-diphospho-ditrans,octacis-undecaprenol => beta-D-Gal-(1->4)-alpha-D-GlcNAc-(1->2)-beta-D-Gal-(1->4)-[alpha-L-Fuc-(1->3)]-alpha-D-GlcNAc-(1->2)-[alpha-D,D-Hep-(1->3)]3-alpha-D-Glu-(1->3)-[alpha-D-Glu-(1->6)]3-alpha-D,D-Hep-(1->3)-beta-L-Fuc-(1->3)-alpha-D-GlcNAc-diphospho-ditrans,octacis-undecaprenol + H+ + UDP

Names: beta-N-acetylglucosaminylglycopeptide beta-1,4-galactosyltransferase
EC numbers: 2.4.1.38 (beta-N-acetylglucosaminylglycopeptide beta-1,4-galactosyltransferase)
Source identifiers: MetaCyc RXN2DNV-30
MetaNetX MNXR200632
